Equation: oxaloacetate + glycine = glyoxylate + L-aspartate
Left side:
- oxaloacetate [oxaloacetate(2−)]: CHEBI:16452; formula C4H2O5, charge -2; SMILES O=C([O-])CC(=O)C(=O)[O-]
- glycine [glycine zwitterion]: CHEBI:57305; formula C2H5NO2, charge 0; SMILES [NH3+]CC(=O)[O-]
Right side:
- glyoxylate: CHEBI:36655; formula C2HO3, charge -1; SMILES O=CC(=O)[O-]
- L-aspartate [L-aspartate(1−)]: CHEBI:29991; formula C4H6NO4, charge -1; SMILES [NH3+][C@@H](CC(=O)[O-])C(=O)[O-]
Reaction SMILES (left to right): O=C([O-])CC(=O)C(=O)[O-].[NH3+]CC(=O)[O-]>>[H]C(=O)C(=O)[O-].[NH3+][C@@H](CC(=O)[O-])C(=O)[O-]
Status: approved, chemically balanced.
Specific form of: an L-alpha-amino acid + glyoxylate = a 2-oxocarboxylate + glycine (RHEA:81619)

Enzymes curated in Swiss-Prot (1 proteins, 1 organisms):
- Paracoccus denitrificans (strain Pd 1222): bhcA (A1B8Z3; physiological direction right-to-left; experimental; PMID:31723261)

Literature: PMID:31723261

Enzyme classification: EC 2.6.1.35, glycine--oxaloacetate transaminase
Gene Ontology function: GO:0047303 glycine:oxaloacetate transaminase activity
Cross-references: MetaCyc 2.6.1.35-RXN; KEGG R00373
Comment: Published in: Gibbs, R.G. and Morris, J.G. Formation of glycine from glyoxylate in Micrococcus denitrificans. Biochem. J. 99 (1966) 27.
Rhea entry RHEA:17141.
